RASGRF2 (Homo sapiens): relations recorded in Comparative Toxicogenomics Database
Gene-to-gene relations here were derived automatically, often by joining two papers through a shared chemical. They need not mean that one gene acts on the other.

RASGRF2 has its expression controlled by NOG [PMID 27188386].
RASGRF2 is affected by Aflatoxin B2 alpha [PMID 30157460]; CGP 52608 [PMID 28238834]; Copper [PMID 30911355]; N(alpha)-methyl-L-tryptophan [PMID 31054353]; N-Nitrosopyrrolidine [PMID 32234424]; Nor-9-carboxy-delta9-THC [PMID 30521419]; O-methyleugenol [PMID 32234424]; acrylamide [PMID 32763439]; aflatoxin B1 [PMID 27153756, 30157460, 32234424]; aldehyde [PMID 25014914]; arsenite(3-) [PMID 23974009]; benzo[a]pyrene [PMID 27901495]; benzo[e]pyrene [PMID 30157460]; butanal [PMID 26079696]; caffeine [PMID 35688186]; chelator [PMID 30911355]; cisplatin [PMID 27392435]; copper(II) sulfate [PMID 19549813]; dorsomorphin [PMID 27188386]; doxorubicin [PMID 29803840]; entinostat [PMID 27188386]; fulvestrant [PMID 31601247]; leflunomide [PMID 28988120]; mercury dibromide [PMID 26272509, 27188386]; methapyrilene [PMID 30157460].
RASGRF2 is affected by mono(2-ethylhexyl) phthalate [PMID 22401849, 36695872]; paracetamol [PMID 26690555]; pentanal [PMID 26079696]; phenylmercury acetate [PMID 26272509, 27188386]; propanal [PMID 26079696]; silicon dioxide [PMID 23806026, 25895662]; sodium arsenite [PMID 34032870]; valproic acid [PMID 23179753, 24935251, 28001369].
RASGRF2 is in a complex with RORA.